Scheme illustrating signals modulating ON and OFF states of the canonical Hippo signaling pathway
p21‐Activated Kinase 1 (Pak1) as an Element in Functional and Dysfunctional Interplay Among the Myocardium, Adipose Tissue, and Pancreatic Beta Cells. Paola C. Rosas, et al. Compr Physiol. 2025 Mar 10;15(2). PMC11894248, F5

Scheme illustrating signals modulating ON and OFF states of the canonical Hippo signaling pathway. As shown and discussed in the text, signals engaging the Hippo pathway include GPCR activation by ligands, mechano‐signaling via the actin cytoskeleton/stress fibers, and the state of tight and adherens junctions. Other elements of Hippo mechano‐signaling include integrins, the ECM including collagen isoforms, and glycoproteins (fibronectin and laminins)

Text mining of the figure suggests these Homo sapiens genes: FZD4, NMUR1, LPAR3, LGR6, MRGPRX3, MRGPRX4, GPR151, OXER1, GPRC6A, MRGPRX1, VN1R17P, GPR166P, GRM1, GRM2, GRM3, GRM4, GRM5, GRM6, GRM7, GRM8, CASR, GABBR1, GABBR2, GPR156, GPR158, GPR179, GPRC5A, GPRC5B, GPRC5C, GPRC5D, PAK1, PKN1, YAP1, TAFAZZIN, WWTR1, ACTA1, ACTA2, ACTB, ACTC1, ACTG1, ACTG2, MYH14, MYO6, MYO10, MYO16, MYO19, MYH1, MYH10, MYH11, MYH13, MYH15, MYH16, MYH2, MYH3, MYH4, MYH6, MYH7, MYH7B, MYH8, MYH9, MYO1A, MYO1B, MYO1C, MYO1D, MYO1E, MYO1F, MYO1G, MYO1H, MYO3A, MYO3B, MYO5A, MYO5B, MYO5C, MYO7A, MYO7B, MYO9A, MYO9B, MYO15A, MYO15B, MYO18A, MYO18B, MYL1, MYL3, MYL4, MYL6, MYL6B, MYL10, MYL12A, MYL12B, MYL2, MYL5, MYL7, MYL9, MYL11, ITGA1, ITGA10, ITGA11, ITGA2, ITGA2B, ITGA3, ITGA4, ITGA5, ITGA6, ITGA7, ITGA8, ITGA9, ITGAD, ITGAE, ITGAL, ITGAM, ITGAV, ITGAX, ITGB1, ITGB2, ITGB3, ITGB4, ITGB5, ITGB6, ITGB7, ITGB8, ITGBL1, COL6A1, COL6A2, COL6A3, COL6A5, COL6A6, COL7A1, COL8A1, COL8A2, COL9A1, COL9A2, COL9A3, COL10A1, COL11A1, COL11A2, COL12A1, COL13A1, COL14A1, COL15A1, COL16A1, COL17A1, COL18A1, COL19A1, COL20A1, COL21A1, COL22A1, COL23A1, COL24A1, COL25A1, COL26A1, COL27A1, COL28A1, COL1A1, COL1A2, COL4A1, COL4A2, COL4A3, COL4A4, COL4A5, COL4A6, COL5A1, COL5A2, COL5A3
